A mathematical model

Component RP_LH
  values: RP_LH = 467 microg, V0_LH = 1400 microg day, V1_LH = 95900 microg day, h = 8, Km_LH = 360 ng L, Ki_LHP = 26 nmol L, kLH_rel = 3 first order rate constant, CLH_P = 0.024 L nmol, CLH_E = 0.008 L ng
  d(RP_LH)/dtime = syn_LH_E2_P4 - rel_LH_E2_P4_RP_LH
  syn_LH_E2_P4 = (V0_LH + V1_LH * E2_dE^h / (Km_LH^h + E2_dE^h)) / (1 + P4_dP / Ki_LHP)
  rel_LH_E2_P4_RP_LH = kLH_rel * (1 + CLH_P * P4) * RP_LH / (1 + CLH_E * E2)
Component LH
  values: LH = 40 microg l, v_dis = 2.5 litre, kLH_cl = 14 first order rate constant
  d(LH)/dtime = rel_LH_E2_P4_RP_LH / v_dis - clear_LH
  clear_LH = kLH_cl * LH
Component RP_FSH
  values: RP_FSH = 0 microg, V_FSH = 4400 microg day, Ki_FSH_Ih = 1176.5 U L, kFSH_rel = 45 first order rate constant, CFSH_P = 3 L nmol, CFSH_E = 0.005 L ng2
  d(RP_FSH)/dtime = syn_FSH_Ih - rel_FSH_E2_P4_RP_FSH
  syn_FSH_Ih = V_FSH / (1 + Ih_dIh / Ki_FSH_Ih)
  rel_FSH_E2_P4_RP_FSH = kFSH_rel * (1 + CFSH_P * P4) * RP_FSH / (1 + CFSH_E * E2^2)
Component FSH
  values: FSH = 150 microg l, v_dis = 2.5 litre, kFSH_cl = 8.21 first order rate constant
  d(FSH)/dtime = rel_FSH_E2_P4_RP_FSH / v_dis - clear_FSH
  clear_FSH = kFSH_cl * FSH
Component E2
  E2 = 300 - 240 * (time + 1)^2 / (3 + (time + 1)^2) + 90 * exp(-(time - 8)^2 / 10)
Component E2_dE
  values: dE = 0.42 day
  E2_dE = 300 - 240 * (time + 1 - dE)^2 / (3 + (time + 1 - dE)^2) + 90 * exp(-(time - (dE + 8))^2 / 10)
Component P4
  P4 = 52 * exp(-(time - 7)^2 / 18)
Component P4_dP
  values: dP = 2.9 day
  P4_dP = 52 * exp(-(time - (dP + 7))^2 / 18)
Component Ih
  Ih = 300 + 1330 * exp(-(time - 7)^2 / 19)
Component Ih_dIh
  values: dIh = 2 day
  Ih_dIh = 300 + 1330 * exp(-(time - (7 + dIh))^2 / 19)

This is Modelling Gonadotropin Regulation during the Menstrual Cycle in Women (CellML model, repository ModelEngineering/ExplorerSB).

Publication: PMID 11035997

This CellML model runs in OpenCell to recreate the pubslihed results. The model also runs in COR but due to the time unit being days the model is not ideal for simulation in COR (where the default unit of time is ms). The units have been checked and they are consistent. The LH system (eq 1a-1e) and the FSH system (eq 2a-2e) are both described in this CellML model. Parameter values have been taken from tables 1 and 2 in the original published paper. We were unable to represent the time delays in equations 1c and 2c.
Abstract: Increasing concerns that environmental contaminants may disrupt the endocrine system require development of mathematical tools to predict the potential for such compounds to significantly alter human endocrine function. The endocrine system is largely self-regulating, compensating for moderate changes in dietary phytoestrogens (e.g., in soy products) and normal variations in physiology. However, severe changes in dietary or oral exposures or in health status (e.g., anorexia) , can completely disrupt the menstrual cycle in women. Thus, risk assessment tools should account for normal regulation and its limits. We present a mathematical model for the synthesis and release of luteinizing hormone (LH) and follicle-stimulating hormone (FSH) in women as a function of estrogen, progesterone, and inhibin blood levels. The model reproduces the time courses of LH and FSH during the menstrual cycle and correctly predicts observed effects of administered estrogen and progesterone on LH and FSH during clinical studies. The model should be useful for predicting effects of hormonally active substances, both in the pharmaceutical sciences and in toxicology and risk assessment.
The original paper reference is cited below:
A model of gonadotropin regulation during the menstrual cycle in women: qualitative features Paul M. Schlosser and James F. Selgrade, 2000, Environmental Health Perspectives, 108, 873-881. PubMed ID: 11035997